3-acetyldeoxynivalenol
Mus musculus, Comparative Toxicogenomics Database, MeSH C043247

3-acetyldeoxynivalenol results in increased expression of mRNA:
- Atf4, Atf6, Ccl8, Csf1, Csf3, Ddit3, Eif2ak3, Eif2s1, Ern1, Hspa5, Ifnb1, Ifng, Il10, Il17a, Il1a, Mapk8, Xbp1 (PMID 35413383)
- Ccl2, Ccl7, Cxcl2, Il1b, Il6, Tnf (PMID 24793808)
- Il2 (PMID 8560498)
- Ptgs2 (PMID 14514436)

3-acetyldeoxynivalenol affects the secretion of protein:
- Il2, Il4, Il5 (PMID 8560498)

3-acetyldeoxynivalenol results in increased expression of protein:
- Cck (PMID 24385417)

3-acetyldeoxynivalenol results in increased secretion of protein:
- Mpo (PMID 35413383)

Interactions in context:
- 4-phenylbutyric acid inhibits the reaction [3-acetyldeoxynivalenol results in increased expression of ATF4 mRNA] (PMID 35413383)
- 4-phenylbutyric acid inhibits the reaction [3-acetyldeoxynivalenol results in increased expression of ATF6 mRNA] (PMID 35413383)
- 3-acetyldeoxynivalenol results in increased expression of and results in increased secretion of CCL2 protein (PMID 35413383)
- 4-phenylbutyric acid inhibits the reaction [3-acetyldeoxynivalenol results in increased expression of and results in increased secretion of CCL2 protein] (PMID 35413383)
- 4-phenylbutyric acid inhibits the reaction [3-acetyldeoxynivalenol results in increased expression of CCL2 mRNA] (PMID 35413383)
- 4-phenylbutyric acid inhibits the reaction [3-acetyldeoxynivalenol results in increased expression of CCL8 mRNA] (PMID 35413383)
- 4-phenylbutyric acid inhibits the reaction [3-acetyldeoxynivalenol results in increased expression of CSF1 mRNA] (PMID 35413383)
- 3-acetyldeoxynivalenol results in increased expression of and results in increased secretion of CSF2 protein (PMID 35413383)
- 4-phenylbutyric acid inhibits the reaction [3-acetyldeoxynivalenol results in increased expression of and results in increased secretion of CSF2 protein] (PMID 35413383)
- 4-phenylbutyric acid inhibits the reaction [3-acetyldeoxynivalenol results in increased expression of CSF3 mRNA] (PMID 35413383)
- 4-phenylbutyric acid inhibits the reaction [3-acetyldeoxynivalenol results in increased expression of DDIT3 mRNA] (PMID 35413383)
- 4-phenylbutyric acid inhibits the reaction [3-acetyldeoxynivalenol results in increased expression of EIF2S1 mRNA] (PMID 35413383)
- 4-phenylbutyric acid inhibits the reaction [3-acetyldeoxynivalenol results in increased expression of ERN1 mRNA] (PMID 35413383)
- 4-phenylbutyric acid inhibits the reaction [3-acetyldeoxynivalenol results in increased expression of HSPA5 mRNA] (PMID 35413383)
- 3-acetyldeoxynivalenol results in increased expression of and results in increased secretion of IFNB1 protein (PMID 35413383)
- 4-phenylbutyric acid inhibits the reaction [3-acetyldeoxynivalenol results in increased expression of and results in increased secretion of IFNB1 protein] (PMID 35413383)
- 4-phenylbutyric acid inhibits the reaction [3-acetyldeoxynivalenol results in increased expression of IFNB1 mRNA] (PMID 35413383)
- 4-phenylbutyric acid inhibits the reaction [3-acetyldeoxynivalenol results in increased expression of IFNG mRNA] (PMID 35413383)
- 3-acetyldeoxynivalenol results in increased expression of and results in increased secretion of IL10 protein (PMID 35413383)
- 4-phenylbutyric acid inhibits the reaction [3-acetyldeoxynivalenol results in increased expression of and results in increased secretion of IL10 protein] (PMID 35413383)
- 4-phenylbutyric acid inhibits the reaction [3-acetyldeoxynivalenol results in increased expression of IL10 mRNA] (PMID 35413383)
- 3-acetyldeoxynivalenol results in increased expression of and results in increased secretion of IL17A protein (PMID 35413383)
- 4-phenylbutyric acid inhibits the reaction [3-acetyldeoxynivalenol results in increased expression of and results in increased secretion of IL17A protein] (PMID 35413383)
- 4-phenylbutyric acid inhibits the reaction [3-acetyldeoxynivalenol results in increased expression of IL17A mRNA] (PMID 35413383)
- 3-acetyldeoxynivalenol results in increased expression of and results in increased secretion of IL1A protein (PMID 35413383)
- 4-phenylbutyric acid inhibits the reaction [3-acetyldeoxynivalenol results in increased expression of and results in increased secretion of IL1A protein] (PMID 35413383)
- 4-phenylbutyric acid inhibits the reaction [3-acetyldeoxynivalenol results in increased expression of IL1A mRNA] (PMID 35413383)
- 3-acetyldeoxynivalenol results in increased expression of and results in increased secretion of IL1B protein (PMID 35413383)
- 4-phenylbutyric acid inhibits the reaction [3-acetyldeoxynivalenol results in increased expression of and results in increased secretion of IL1B protein] (PMID 35413383)
- 4-phenylbutyric acid inhibits the reaction [3-acetyldeoxynivalenol results in increased expression of IL1B mRNA] (PMID 35413383)
- 3-acetyldeoxynivalenol results in increased expression of and results in increased secretion of IL6 protein (PMID 35413383)
- 4-phenylbutyric acid inhibits the reaction [3-acetyldeoxynivalenol results in increased expression of and results in increased secretion of IL6 protein] (PMID 35413383)
- 4-phenylbutyric acid inhibits the reaction [3-acetyldeoxynivalenol results in increased expression of IL6 mRNA] (PMID 35413383)
- 4-phenylbutyric acid inhibits the reaction [3-acetyldeoxynivalenol results in increased expression of MAPK8 mRNA] (PMID 35413383)
- 4-phenylbutyric acid inhibits the reaction [3-acetyldeoxynivalenol results in increased secretion of MPO protein] (PMID 35413383)
- 3-acetyldeoxynivalenol results in increased expression of and results in increased secretion of TNF protein (PMID 35413383)
- 4-phenylbutyric acid inhibits the reaction [3-acetyldeoxynivalenol results in increased expression of and results in increased secretion of TNF protein] (PMID 35413383)
- 4-phenylbutyric acid inhibits the reaction [3-acetyldeoxynivalenol results in increased expression of TNF mRNA] (PMID 35413383)
- 4-phenylbutyric acid inhibits the reaction [3-acetyldeoxynivalenol results in increased expression of XBP1 mRNA] (PMID 35413383)

Effects on cell and tissue processes:
- 3-acetyldeoxynivalenol affects adaptive immune response, in Plasma (PMID 35413383)
- 3-acetyldeoxynivalenol affects adaptive immune response, in Spleen (PMID 35413383)
- [3-acetyldeoxynivalenol affects adaptive immune response] which results in increased negative regulation of B cell proliferation, in Plasma, B-Lymphocytes (PMID 35413383)
- [3-acetyldeoxynivalenol affects adaptive immune response] which results in increased negative regulation of regulatory T cell differentiation, in Plasma, T-Lymphocytes, Regulatory (PMID 35413383)
- [3-acetyldeoxynivalenol affects adaptive immune response] which results in increased negative regulation of T cell proliferation, in Plasma, T-Lymphocytes (PMID 35413383)
- [3-acetyldeoxynivalenol affects adaptive immune response] which results in increased negative regulation of T cell proliferation, in Spleen, T-Lymphocytes (PMID 35413383)
- [3-acetyldeoxynivalenol affects adaptive immune response] which results in increased negative regulation of T-helper cell differentiation, in Spleen, T-Lymphocytes, Helper-Inducer (PMID 35413383)
- [3-acetyldeoxynivalenol affects adaptive immune response] which results in increased negative regulation of T-helper cell differentiation, in Plasma, T-Lymphocytes, Helper-Inducer (PMID 35413383)
- 4-phenylbutyric acid inhibits the reaction [3-acetyldeoxynivalenol affects adaptive immune response], in Spleen (PMID 35413383)
- 4-phenylbutyric acid inhibits the reaction [3-acetyldeoxynivalenol affects adaptive immune response], in Plasma (PMID 35413383)
- 4-phenylbutyric acid inhibits the reaction [[3-acetyldeoxynivalenol affects adaptive immune response] which results in increased negative regulation of regulatory T cell differentiation], in Spleen, T-Lymphocytes, Regulatory (PMID 35413383)
- 4-phenylbutyric acid inhibits the reaction [[3-acetyldeoxynivalenol affects adaptive immune response] which results in increased negative regulation of T cell proliferation], in Plasma, T-Lymphocytes (PMID 35413383)
- 4-phenylbutyric acid inhibits the reaction [[3-acetyldeoxynivalenol affects adaptive immune response] which results in increased negative regulation of T cell proliferation], in Spleen, T-Lymphocytes (PMID 35413383)
- 4-phenylbutyric acid inhibits the reaction [[3-acetyldeoxynivalenol affects adaptive immune response] which results in increased negative regulation of T-helper cell differentiation], in Plasma, T-Lymphocytes, Helper-Inducer (PMID 35413383)
- [3-acetyldeoxynivalenol affects innate immune response] which results in decreased dendritic cell proliferation, in Spleen, Dendritic Cells (PMID 35413383)
- 4-phenylbutyric acid inhibits the reaction [[3-acetyldeoxynivalenol affects innate immune response] which results in decreased dendritic cell proliferation], in Spleen, Dendritic Cells (PMID 35413383)
- 3-acetyldeoxynivalenol affects innate immune response, in Spleen (PMID 35413383)
- 3-acetyldeoxynivalenol affects innate immune response, in Plasma (PMID 35413383)
- [3-acetyldeoxynivalenol affects innate immune response] which results in increased negative regulation of cell population proliferation, in Plasma, Macrophages (PMID 35413383)
- [3-acetyldeoxynivalenol affects innate immune response] which results in increased negative regulation of cell population proliferation, in Spleen, Macrophages (PMID 35413383)
- [3-acetyldeoxynivalenol affects innate immune response] which results in increased negative regulation of natural killer cell proliferation, in Plasma, Killer Cells, Natural (PMID 35413383)
- [3-acetyldeoxynivalenol affects innate immune response] which results in increased positive regulation of cell population proliferation, in Plasma, Neutrophils (PMID 35413383)
- [3-acetyldeoxynivalenol affects innate immune response] which results in increased positive regulation of cell population proliferation, in Spleen, Neutrophils (PMID 35413383)
- 4-phenylbutyric acid inhibits the reaction [3-acetyldeoxynivalenol affects innate immune response], in Spleen (PMID 35413383)
- 4-phenylbutyric acid inhibits the reaction [3-acetyldeoxynivalenol affects innate immune response], in Plasma (PMID 35413383)
- 4-phenylbutyric acid inhibits the reaction [[3-acetyldeoxynivalenol affects innate immune response] which results in increased negative regulation of cell population proliferation], in Plasma, Macrophages (PMID 35413383)
- 4-phenylbutyric acid inhibits the reaction [[3-acetyldeoxynivalenol affects innate immune response] which results in increased positive regulation of cell population proliferation], in Plasma, Neutrophils (PMID 35413383)
- 4-phenylbutyric acid inhibits the reaction [[3-acetyldeoxynivalenol affects innate immune response] which results in increased positive regulation of cell population proliferation], in Spleen, Neutrophils (PMID 35413383)
- 3-acetyldeoxynivalenol results in increased negative regulation of multicellular organism growth, in Body Regions (PMID 35413383)
- 3-acetyldeoxynivalenol results in increased negative regulation of organ growth, in Spleen (PMID 35413383)
- 4-phenylbutyric acid inhibits the reaction [3-acetyldeoxynivalenol results in increased negative regulation of organ growth], in Spleen (PMID 35413383)
- 3-acetyldeoxynivalenol results in increased positive regulation of response to endoplasmic reticulum stress, in Spleen (PMID 35413383)
- 4-phenylbutyric acid inhibits the reaction [3-acetyldeoxynivalenol results in increased positive regulation of response to endoplasmic reticulum stress], in Spleen (PMID 35413383)
